Category: ZF class homeoboxes and pseudogenes
Organism: Homo sapiens
Source: HGNC, mainclass

Members (14):
- ADNP, ADNP2, HOMEZ, TSHZ1, TSHZ2, TSHZ3, ZEB1, ZEB2, ZFHX2, ZFHX3, ZFHX4, ZHX1, ZHX2, ZHX3